Siroheme biosynthesis in Escherichia coli (strain ATCC 8739 / DSM 1576 / NBRC 3972 / NCIMB 8545 / WDCM 00012 / Crooks)

Class: Porphyrin-containing compound metabolism

Sub-pathway: precorrin-2 from uroporphyrinogen III
Step 1 of 1: Siroheme synthase, gene cysG (EcolC_0344), UniProt B1IP96, EC 2.1.1.107, 1.3.1.76, 4.99.1.4
  uroporphyrinogen III + 2 S-adenosyl-L-methionine = precorrin-2 + 2 S-adenosyl-L-homocysteine + H(+) [RHEA:32459]
  precorrin-2 + NAD(+) = sirohydrochlorin + NADH + 2 H(+) [RHEA:15613]
  siroheme + 2 H(+) = sirohydrochlorin + Fe(2+) [RHEA:24360]
  Evidence for the pathway: by sequence model

Sub-pathway: sirohydrochlorin from precorrin-2
Step 1 of 1: Siroheme synthase, gene cysG (EcolC_0344), UniProt B1IP96, EC 2.1.1.107, 1.3.1.76, 4.99.1.4
  uroporphyrinogen III + 2 S-adenosyl-L-methionine = precorrin-2 + 2 S-adenosyl-L-homocysteine + H(+) [RHEA:32459]
  precorrin-2 + NAD(+) = sirohydrochlorin + NADH + 2 H(+) [RHEA:15613]
  siroheme + 2 H(+) = sirohydrochlorin + Fe(2+) [RHEA:24360]
  Evidence for the pathway: by sequence model

Sub-pathway: siroheme from sirohydrochlorin
Step 1 of 1: Siroheme synthase, gene cysG (EcolC_0344), UniProt B1IP96, EC 2.1.1.107, 1.3.1.76, 4.99.1.4
  uroporphyrinogen III + 2 S-adenosyl-L-methionine = precorrin-2 + 2 S-adenosyl-L-homocysteine + H(+) [RHEA:32459]
  precorrin-2 + NAD(+) = sirohydrochlorin + NADH + 2 H(+) [RHEA:15613]
  siroheme + 2 H(+) = sirohydrochlorin + Fe(2+) [RHEA:24360]
  Function: Multifunctional enzyme that catalyzes the SAM-dependent methylations of uroporphyrinogen III at position C-2 and C-7 to form precorrin-2 via precorrin-1. Then it catalyzes the NAD-dependent ring dehydrogenation of precorrin-2 to yield sirohydrochlorin. Finally, it catalyzes the ferrochelation of sirohydrochlorin to yield siroheme.
  Evidence for the pathway: by sequence model
